A compound

Properties
Formula: C18H29N
Exact mass: 259.23
Mol weight: 259.4296

Classification
Lipids > FA  Fatty acyls > FA09 Fatty nitriles

Name of this compound: 4Z,7Z,10Z-Octadecatrienenitrile
KEGG compound C13832

Cross-references
PubChem: 854077
ChEBI: 34446
LIPIDMAPS: LMFA09000002
3DMET: B04598
NIKKAJI: J2.786.569K
